Reaction: H(+) (MNXM1) [side 1] + PE(18:1(9Z)/18:3(9Z,12Z,15Z)) (MNXM32559) [side 2] + ADP (MNXM40333) [side 1] + phosphate (MNXM9) [side 1] = PE(18:1(9Z)/18:3(9Z,12Z,15Z)) (MNXM32559) [side 1] + ATP (MNXM3) [side 1] + H2O (WATER) [side 1]
Mass and charge balanced. Transport between compartments.
Compounds:
- H(+) (MNXM1; mnx:PROTON), H, charge 1, SMILES [H+]
- PE(18:1(9Z)/18:3(9Z,12Z,15Z)) (MNXM32559; chebi:170364), C41H74NO8P, charge 0, SMILES CC/C=C\C/C=C\C/C=C\CCCCCCCC(=O)O[C@H](COC(=O)CCCCCCC/C=C\CCCCCCCC)COP(=O)(O)OCCN
- ADP (MNXM40333; chebi:456216), C10H12N5O10P2, charge -3, SMILES NC1=NC=NC2=C1N=CN2[C@@H]1O[C@H](COP(=O)([O-])OP(=O)([O-])[O-])[C@@H](O)[C@H]1O
- phosphate (MNXM9; chebi:43474), HO4P, charge -2, SMILES [H]OP(=O)([O-])[O-]
- ATP (MNXM3; chebi:30616), C10H12N5O13P3, charge -4, SMILES NC1=NC=NC2=C1N=CN2[C@@H]1O[C@H](COP(=O)([O-])OP(=O)([O-])OP(=O)([O-])[O-])[C@@H](O)[C@H]1O
- H2O (WATER; mnx:WATER), H2O, charge 0, SMILES [H]O[H]

The same reaction in each source database:
- ModelSEED: H2O [inside] + ATP [inside] + 1-(9Z-octadecenoyl)-2-(9Z,12Z,15Z-octadecatrienoyl)-sn-glycero-3-phosphoethanolamine [inside] = ADP [inside] + Phosphate [inside] + H+ [inside] + 1-(9Z-octadecenoyl)-2-(9Z,12Z,15Z-octadecatrienoyl)-sn-glycero-3-phosphoethanolamine [outside]

Names: Mg2+-ATPase; 3.6.3.1-RXN.ce.metaexp.CPD-8295_CPD-8295; ATP phosphohydrolase (phospholipid-flipping); aminophospholipid-transporting ATPase; flippase; phospholipid-translocating ATPase
EC numbers: 3.6.3.1 (Transferred entry: 7.6.2.1)
Source identifiers: ModelSEED rxn18254
MetaNetX MNXR174581
